Organism: Homo sapiens

Regulation collected from pathway and interaction resources:
1. ATM (Serine-protein kinase ATM) acts on [this gene product] [SPIKE; PMID 17525332]
2. E2F4 (Transcription factor E2F4) regulates transcription of [this gene product] [HTRIdb; PMID 17531812]

Intercellular roles and location: intracellular

Target: ARMC6
Identifier: Q6NXE6
Protein name: Armadillo repeat-containing protein 6